MNXR186764: reaction in the MetaNetX namespace

Reaction: Reduced flavin (MNXM728242) + Fatty-Acids (MNXM728578) + O2 (MNXM735438) = an omega-hydroxy fatty acid (MNXM729098) + Flavin (MNXM729101) + H2O (WATER)
Not balanced or not checked.
Compounds:
- Reduced flavin (MNXM728242; seedM:cpd21035), C12H11N4O2*, charge 0, SMILES [*]N1C2=CC(C)=C(C)C=C2NC2C(=O)NC(=O)N=C21
- Fatty-Acids (MNXM728578; seedM:cpd27058), CHO2*, charge 0, SMILES [*]C(=O)O[H]
- O2 (MNXM735438; chebi:15379), O2, charge 0, SMILES O=O
- an omega-hydroxy fatty acid (MNXM729098; chebi:76307), C2H3O3*, charge -1, SMILES O=C([O-])[*]CO
- Flavin (MNXM729101; seedM:cpd11630), C12H9N4O2*, charge 0, SMILES [*]N1C2=CC(C)=C(C)C=C2N=C2C(=O)NC(=O)N=C21
- H2O (WATER; mnx:WATER), H2O, charge 0, SMILES [H]O[H]

The same reaction in each source database:
- ModelSEED rxn46248: O2 + Reduced flavin + Fatty-Acids = H2O + Flavin + OMEGA-HYDROXY-FATTY-ACID
